Chorismate biosynthesis in Chlorobaculum tepidum (strain ATCC 49652 / DSM 12025 / NBRC 103806 / TLS) (Chlorobium tepidum)

Class: Metabolic intermediate biosynthesis

Sub-pathway: chorismate from D-erythrose 4-phosphate and phosphoenolpyruvate
Step 2 of 7: 3-dehydroquinate synthase, gene aroB (CT1406), UniProt Q8KCK9, EC 4.2.3.4
  7-phospho-2-dehydro-3-deoxy-D-arabino-heptonate = 3-dehydroquinate + phosphate [RHEA:21968]
  Cofactors: NAD(+), Co(2+), Zn(2+)
  Location: Cytoplasm
  Function: Catalyzes the conversion of 3-deoxy-D-arabino-heptulosonate 7-phosphate (DAHP) to dehydroquinate (DHQ).
  Evidence for the pathway: by sequence model
Step 3 of 7: 3-dehydroquinate dehydratase, gene aroQ (CT1190), UniProt Q8KD64, EC 4.2.1.10
  3-dehydroquinate = 3-dehydroshikimate + H2O [RHEA:21096]
  Function: Catalyzes a trans-dehydration via an enolate intermediate.
  Evidence for the pathway: by sequence model
Step 4 of 7: Shikimate dehydrogenase (NADP(+)), gene aroE (CT1809), UniProt Q8KBH8, EC 1.1.1.25
  shikimate + NADP(+) = 3-dehydroshikimate + NADPH + H(+) [RHEA:17737]
  Function: Involved in the biosynthesis of the chorismate, which leads to the biosynthesis of aromatic amino acids. Catalyzes the reversible NADPH linked reduction of 3-dehydroshikimate (DHSA) to yield shikimate (SA).
  Evidence for the pathway: by sequence model
Step 5 of 7: Shikimate kinase, gene aroK (CT1405), UniProt Q8KCL0, EC 2.7.1.71
  shikimate + ATP = 3-phosphoshikimate + ADP + H(+) [RHEA:13121]
  Cofactors: Mg(2+)
  Location: Cytoplasm
  Function: Catalyzes the specific phosphorylation of the 3-hydroxyl group of shikimic acid using ATP as a cosubstrate.
  Evidence for the pathway: by sequence model
Step 6 of 7: 3-phosphoshikimate 1-carboxyvinyltransferase, gene aroA (CT1918), UniProt Q8KB71, EC 2.5.1.19
  3-phosphoshikimate + phosphoenolpyruvate => 5-O-(1-carboxyvinyl)-3-phosphoshikimate + phosphate [RHEA:21256]
  Location: Cytoplasm
  Function: Catalyzes the transfer of the enolpyruvyl moiety of phosphoenolpyruvate (PEP) to the 5-hydroxyl of shikimate-3-phosphate (S3P) to produce enolpyruvyl shikimate-3-phosphate and inorganic phosphate.
  Evidence for the pathway: by sequence model
Step 7 of 7: Chorismate synthase, gene aroC (CT1432), UniProt Q8KCI9, EC 4.2.3.5
  5-O-(1-carboxyvinyl)-3-phosphoshikimate = chorismate + phosphate [RHEA:21020]
  Cofactors: FMNH2
  Function: Catalyzes the anti-1,4-elimination of the C-3 phosphate and the C-6 proR hydrogen from 5-enolpyruvylshikimate-3-phosphate (EPSP) to yield chorismate, which is the branch point compound that serves as the starting substrate for the three terminal pathways of aromatic amino acid biosynthesis. This reaction introduces a second double bond into the aromatic ring system.
  Evidence for the pathway: by sequence model
